MNXR170947: 7-deoxyloganate 7-hydroxylase

Reaction: reduced [NADPH--hemoprotein reductase] + 7-deoxyloganate + O2 = oxidized [NADPH--hemoprotein reductase] + loganate + H2O
Not balanced or not checked.
Compounds:
- reduced [NADPH--hemoprotein reductase] (MNXM1090405; rheaG:11964)
- 7-deoxyloganate (MNXM5578; chebi:76844), C16H23O9, charge -1, SMILES C[C@H]1CC[C@@H]2C(C(=O)[O-])=CO[C@@H](O[C@@H]3O[C@H](CO)[C@@H](O)[C@H](O)[C@H]3O)[C@@H]21
- O2 (MNXM735438; chebi:15379), O2, charge 0, SMILES O=O
- oxidized [NADPH--hemoprotein reductase] (MNXM1090406; rheaG:11965)
- loganate (MNXM2252; chebi:18052), C16H23O10, charge -1, SMILES C[C@@H]1[C@H]2[C@H](O[C@@H]3O[C@H](CO)[C@@H](O)[C@H](O)[C@H]3O)OC=C(C(=O)[O-])[C@H]2C[C@@H]1O
- H2O (WATER; mnx:WATER), H2O, charge 0, SMILES [H]O[H]
EC numbers: 1.14.14.85 (7-deoxyloganate 7-hydroxylase)

The same reaction in each source database:
- Rhea 57576: 7-deoxyloganate + reduced [NADPH--hemoprotein reductase] + O2 = loganate + oxidized [NADPH--hemoprotein reductase] + H2O + H(+)
